Ether
Mus musculus, Comparative Toxicogenomics Database, MeSH D004986

Effects on cell and tissue processes:
- 3,4-Dichloro-N-methyl-N-(2-(1-pyrrolidinyl)-cyclohexyl)-benzeneacetamide, (trans)-Isomer inhibits the reaction [[Acetone co-treated with Ether co-treated with Water] results in increased chemosensory behavior], in Skin (PMID 29669290)
- [Acetone co-treated with Ether co-treated with Water] results in increased chemosensory behavior, in Skin (PMID 29669290)
- Tetradecanoylphorbol Acetate inhibits the reaction [[Acetone co-treated with Ether co-treated with Water] results in increased chemosensory behavior], in Skin (PMID 29669290)
